Organism: Staphylococcus aureus (strain N315)

Sub-pathway: CoA from (R)-pantothenate
Step 1 of 5: Type II pantothenate kinase, gene coaW (SA1932), UniProt Q7A4D4, EC 2.7.1.33
  (R)-pantothenate + ATP = (R)-4'-phosphopantothenate + ADP + H(+) [RHEA:16373]
  Location: Cytoplasm
  Evidence for the pathway: by sequence model
Step 4 of 5: Phosphopantetheine adenylyltransferase, gene coaD (SA0973), UniProt P63819, EC 2.7.7.3
  (R)-4'-phosphopantetheine + ATP + H(+) = 3'-dephospho-CoA + diphosphate [RHEA:19801]
  Cofactors: Mg(2+)
  Location: Cytoplasm
  Function: Reversibly transfers an adenylyl group from ATP to 4'-phosphopantetheine, yielding dephospho-CoA (dPCoA) and pyrophosphate.
  Evidence for the pathway: by sequence model
Step 5 of 5: Dephospho-CoA kinase, gene coaE (SA1511), UniProt P63831, EC 2.7.1.24
  3'-dephospho-CoA + ATP = ADP + CoA + H(+) [RHEA:18245]
  Location: Cytoplasm
  Evidence for the pathway: by sequence model

Pathway: coenzyme A biosynthesis (cofactor biosynthesis) in Staphylococcus aureus (strain N315).
